Regulator: somatostatin
Type: small molecule
Organism: Homo sapiens
Identifier: CHEBI:64628

Targets:
- somatostatin (small molecule) up-regulates the activity of SSTR1 by chemical activation. PMID 31160049
- somatostatin (small molecule) up-regulates the activity of SSTR2 by chemical activation. PMID 31160049
- somatostatin (small molecule) up-regulates the activity of SSTR3 by chemical activation. PMID 31160049
- somatostatin (small molecule) up-regulates the activity of SSTR4 by chemical activation. PMID 31160049
- somatostatin (small molecule) up-regulates the activity of SSTR5 by chemical activation. PMID 31160049